MNXR163509: geranylgeranyl-diphosphate hydratase (peregrinol-diphosphate-forming)

Reaction: (2E,6E,10E)-geranylgeranyl diphosphate + H2O = peregrinol diphosphate
Mass and charge balanced.
Compounds:
- (2E,6E,10E)-geranylgeranyl diphosphate (MNXM728266; chebi:58756), C20H33O7P2, charge -3, SMILES CC(C)=CCC/C(C)=C/CC/C(C)=C/CC/C(C)=C/COP(=O)([O-])OP(=O)([O-])[O-]
- H2O (WATER; mnx:WATER), H2O, charge 0, SMILES [H]O[H]
- peregrinol diphosphate (MNXM745459; chebi:138232), C20H35O8P2, charge -3, SMILES C/C(=C\COP(=O)([O-])OP(=O)([O-])[O-])CC[C@@]1(O)[C@H](C)CC[C@H]2C(C)(C)CCC[C@@]21C
EC numbers: 4.2.1.174 (peregrinol diphosphate synthase)

The same reaction in each source database:
- KEGG R11821 (geranylgeranyl-diphosphate hydratase (peregrinol-diphosphate-forming); peregrinol-diphosphate hydro-lyase): Peregrinol diphosphate <=> Geranylgeranyl diphosphate + H2O
- MetaCyc RXN-18975: peregrinol diphosphate <= geranylgeranyl diphosphate + H2O
- Rhea 54652: peregrinol diphosphate = (2E,6E,10E)-geranylgeranyl diphosphate + H2O
- ModelSEED rxn45085: (13E)-9xi-hydroxy-8a-labda-13-en-15-yl diphosphate = H2O + Geranylgeranyl diphosphate
